Testosterone (part 4 of 4)
Mus musculus, Comparative Toxicogenomics Database, MeSH D013739

- [mono-(2-ethylhexyl)phthalate affects hormone secretion] which results in decreased secretion of Testosterone, in Follicular Fluid (PMID 25810477)
- Testosterone results in increased male germ-line stem cell population maintenance, in Seminiferous Tubules, Adult Stem Cells (PMID 25181385)
- 1,2-dibromo-4-(1,2-dibromoethyl)cyclohexane affects the reaction [Testosterone deficiency affects morphogenesis of an epithelium], in Prostate (PMID 33848595)
- Testosterone deficiency affects morphogenesis of an epithelium, in Prostate, Epithelium (PMID 33848595)
- 1,2-dibromo-4-(1,2-dibromoethyl)cyclohexane inhibits the reaction [Testosterone deficiency results in increased negative regulation of multicellular organism growth], in Body Regions (PMID 33848595)
- Testosterone deficiency results in increased negative regulation of multicellular organism growth, in Body Regions (PMID 33848595)
- 1,2-dibromo-4-(1,2-dibromoethyl)cyclohexane inhibits the reaction [Testosterone deficiency results in increased negative regulation of organ growth], in Prostate (PMID 33848595)
- Testosterone deficiency results in increased negative regulation of organ growth, in Prostate (PMID 33848595)
- [Glyphosate results in increased negative regulation of testosterone secretion] which results in decreased secretion of and results in decreased abundance of Testosterone, in Serum (PMID 30785197)
- [Particulate Matter results in decreased negative regulation of testosterone secretion] which results in decreased secretion of Testosterone, in Plasma (PMID 38649348)
- Testosterone deficiency results in increased positive regulation of adipose tissue development, in Prostate (PMID 33848595)
- Testosterone affects positive regulation of hydrogen peroxide biosynthetic process, in Aorta, Abdominal, Myocytes, Smooth Muscle, Cells, Cultured (PMID 22539767)
- PIM1 promotes the reaction [[Testosterone co-treated with Estradiol] results in increased positive regulation of inflammatory response], in Prostate (PMID 23565217)
- [Testosterone co-treated with Estradiol] results in increased positive regulation of inflammatory response, in Prostate (PMID 23565217)
- [8-Bromo Cyclic Adenosine Monophosphate results in increased positive regulation of steroid biosynthetic process] which results in increased chemical synthesis of Testosterone, in Leydig Cells, Cell Line (PMID 29560447)
- [titanium dioxide results in increased positive regulation of testosterone secretion] which results in increased secretion of Testosterone, in Ovarian Follicle (PMID 39661493)
- 1,2-dibromo-4-(1,2-dibromoethyl)cyclohexane affects the reaction [Testosterone deficiency results in decreased prostate glandular acinus morphogenesis], in Prostate (PMID 33848595)
- Testosterone deficiency results in decreased prostate glandular acinus morphogenesis, in Prostate (PMID 33848595)
- GUCY1A1 inhibits the reaction [Testosterone results in increased regulation of blood pressure], in Cardiovascular System (PMID 18339647)
- Testosterone results in increased regulation of blood pressure, in Cardiovascular System (PMID 18339647, 935204)
- CDKN1A inhibits the reaction [[Testosterone co-treated with Estradiol] results in increased regulation of organ growth], in Prostate (PMID 20932324)
- [Testosterone co-treated with Estradiol] results in increased regulation of organ growth, in Prostate (PMID 20932324)
- Testosterone results in increased regulation of organ growth, in Prostate (PMID 14673953)
- Testosterone results in increased regulation of organ growth, in Muscle, Skeletal (PMID 18801408)
- [Testosterone co-treated with Estradiol] affects regulation of renal system process, in Urinary Tract (PMID 26865671)
- Tetrachlorodibenzodioxin promotes the reaction [[Testosterone co-treated with Estradiol] affects regulation of renal system process], in Urinary Tract (PMID 26865671)
- [Parathion results in decreased abundance of Testosterone] which affects spermatogenesis, in Testis (PMID 17375462)
- Testosterone results in increased spermatogenesis, in Testis (PMID 10465262, 15514086)
- [Iodoacetic Acid affects steroid hormone secretion] which results in decreased secretion of Testosterone, in Ovarian Follicle (PMID 31693920)
- [[monoethyl phthalate co-treated with mono-(2-ethylhexyl)phthalate co-treated with mono-isobutyl phthalate co-treated with monoisononylphthalate co-treated with mono-benzyl phthalate] affects steroid hormone secretion] which results in increased secretion of Testosterone, in Ovarian Follicle (PMID 31884101)
- [Dextran Sulfate affects steroid metabolic process] which results in decreased abundance of Testosterone, in Testis (PMID 35093514)
- [isoliquiritigenin affects steroid metabolic process] which results in decreased abundance of Testosterone, in Ovarian Follicle (PMID 27773742)
- [[2,4-Dichlorophenoxyacetic Acid co-treated with Glyphosate co-treated with lard co-treated with Cholesterol co-treated with Glucose co-treated with Sucrose co-treated with Fructose] affects testosterone biosynthetic process] which results in decreased abundance of Testosterone, in Serum (PMID 37615203)
- [[2,4-Dichlorophenoxyacetic Acid co-treated with lard co-treated with Cholesterol co-treated with Glucose co-treated with Sucrose co-treated with Fructose] affects testosterone biosynthetic process] which results in decreased abundance of Testosterone, in Serum (PMID 37615203)
- [5-hydroxymethylfurfural affects testosterone biosynthetic process] which results in decreased abundance of Testosterone, in Plasma (PMID 39515622)
- [Acetaminophen affects testosterone biosynthetic process] which results in decreased abundance of Testosterone, in Serum (PMID 39032760)
- [Acrylamide affects testosterone biosynthetic process] which results in decreased abundance of Testosterone, in Serum (PMID 35032568, 36565847)
- [Amoxicillin affects testosterone biosynthetic process] which results in decreased abundance of Testosterone, in Fetus, Blood (PMID 36529298)
- Ascorbic Acid inhibits the reaction [[Dexamethasone affects testosterone biosynthetic process] which results in decreased abundance of Testosterone], in Serum (PMID 30526067)
- [Aspartame affects testosterone biosynthetic process] which results in decreased abundance of Testosterone, in Serum (PMID 32951320)
- [Atrazine affects testosterone biosynthetic process] which results in decreased abundance of Testosterone, in Testis (PMID 33766575)
- [Atrazine affects testosterone biosynthetic process] which results in decreased abundance of Testosterone, in Plasma (PMID 33766575)
- [Atrazine results in decreased testosterone biosynthetic process] which results in decreased secretion of Testosterone, in Serum (PMID 33463082)
- [bifenthrin affects testosterone biosynthetic process] which results in decreased abundance of Testosterone, in Plasma (PMID 32408700)
- [bisphenol A affects testosterone biosynthetic process] which results in decreased abundance of Testosterone, in Testis (PMID 33802611, 38021376)
- [bisphenol A affects testosterone biosynthetic process] which results in decreased abundance of Testosterone, in Serum (PMID 33297044)
- [bisphenol A affects testosterone biosynthetic process] which results in decreased abundance of Testosterone, in Brain (PMID 34601267)
- [bisphenol A affects testosterone biosynthetic process] which results in increased abundance of Testosterone, in Serum (PMID 33173981)
- [bisphenol AF affects testosterone biosynthetic process] which results in decreased abundance of Testosterone, in Serum (PMID 36098747, 37216864)
- [bisphenol B affects testosterone biosynthetic process] which results in decreased abundance of Testosterone, in Body Regions (PMID 37164221)
- [bisphenol E affects testosterone biosynthetic process] which results in decreased abundance of Testosterone, in Body Regions (PMID 37164221)
- [Bleomycin affects testosterone biosynthetic process] which results in decreased abundance of Testosterone, in Serum (PMID 34818114)
- [Busulfan affects testosterone biosynthetic process] which results in decreased abundance of Testosterone, in Plasma (PMID 38123000)
- [Cadmium affects testosterone biosynthetic process] which results in decreased abundance of Testosterone, in Serum (PMID 35236366)
- [[Cadmium Chloride results in increased abundance of Cadmium] which affects testosterone biosynthetic process] which results in decreased abundance of Testosterone, in Serum (PMID 28119612, 35870590)
- [CGA protein affects testosterone biosynthetic process] which results in increased abundance of Testosterone, in Leydig Cells, Cell Line, Tumor (PMID 20463053)
- [Cyclophosphamide affects testosterone biosynthetic process] which results in decreased abundance of Testosterone, in Serum (PMID 39079574)
- [Cyclophosphamide affects testosterone biosynthetic process] which results in decreased abundance of Testosterone, in Testis (PMID 39079574)
- [cypermethrin affects testosterone biosynthetic process] which results in increased abundance of Testosterone, in Serum (PMID 35031408)
- [Dexamethasone affects testosterone biosynthetic process] which results in decreased abundance of Testosterone, in Serum (PMID 30526067)
- [Dextran Sulfate affects testosterone biosynthetic process] which results in decreased abundance of Testosterone, in Plasma (PMID 28421826)
- diacerein inhibits the reaction [[Letrozole affects testosterone biosynthetic process] which results in increased abundance of Testosterone], in Serum (PMID 37030623)
- [Dibutyl Phthalate affects testosterone biosynthetic process] which affects the abundance of Testosterone, in Serum (PMID 34280466)
- [Dibutyl Phthalate affects testosterone biosynthetic process] which results in decreased abundance of Testosterone, in Serum (PMID 33331133, 36602389)
- [Dietary Fats affects testosterone biosynthetic process] which results in decreased abundance of Testosterone, in Testis (PMID 37952698)
- [Diethylhexyl Phthalate affects testosterone biosynthetic process] which results in decreased abundance of Testosterone, in Serum (PMID 35196152, 39307383)
- [[Diethylhexyl Phthalate co-treated with diethyl phthalate co-treated with Dibutyl Phthalate co-treated with butylbenzyl phthalate co-treated with diisononyl phthalate co-treated with diisobutyl phthalate] affects testosterone biosynthetic process] which results in decreased abundance of Testosterone, in Serum (PMID 34597818)
- [Endosulfan affects testosterone biosynthetic process] which results in increased abundance of Testosterone, in Serum (PMID 30502743)
- [endosulfan sulfate affects testosterone biosynthetic process] which results in increased abundance of Testosterone, in Serum (PMID 30502743)
- Fatty Acids, Omega-3 inhibits the reaction [[[Hydrogen Sulfide results in increased abundance of sodium sulfide] which affects testosterone biosynthetic process] which results in decreased abundance of Testosterone], in Serum (PMID 33068716)
- Gallic Acid inhibits the reaction [[Diethylhexyl Phthalate affects testosterone biosynthetic process] which results in decreased abundance of Testosterone], in Serum (PMID 35196152)
- gingerol inhibits the reaction [[Dextran Sulfate affects testosterone biosynthetic process] which results in decreased abundance of Testosterone], in Plasma (PMID 28421826)
- ginsenoside Rg1 inhibits the reaction [[Dibutyl Phthalate affects testosterone biosynthetic process] which results in decreased abundance of Testosterone], in Serum (PMID 33331133)
- [glycidamide affects testosterone biosynthetic process] which results in decreased abundance of Testosterone, in Serum (PMID 35032568)
- [Glyphosate affects testosterone biosynthetic process] which results in decreased abundance of Testosterone, in Serum (PMID 33957581)
- [[Hydrogen Sulfide results in increased abundance of sodium sulfide] which affects testosterone biosynthetic process] which results in decreased abundance of Testosterone, in Serum (PMID 33068716)
- [imidacloprid affects testosterone biosynthetic process] which results in decreased abundance of Testosterone, in Serum (PMID 31780179)
- isoliquiritigenin inhibits the reaction [[Paroxetine affects testosterone biosynthetic process] which results in decreased abundance of Testosterone], in Serum (PMID 36740106)
- [[lead acetate results in increased abundance of Lead] which affects testosterone biosynthetic process] which results in decreased abundance of Testosterone, in Serum (PMID 36484981)
- [[lead acetate results in increased abundance of Lead] which affects testosterone biosynthetic process] which results in decreased abundance of Testosterone, in Testis (PMID 36484981)
- [Lead affects testosterone biosynthetic process] which results in decreased abundance of Testosterone, in Serum (PMID 32232643)
- [Letrozole affects testosterone biosynthetic process] which results in decreased abundance of Testosterone, in Astrocytes, Cells, Cultured (PMID 37254606)
- [Letrozole affects testosterone biosynthetic process] which results in increased abundance of Testosterone, in Serum (PMID 37030623)
- [[Letrozole co-treated with tris(2,3-dibromopropyl)isocyanurate] affects testosterone biosynthetic process] which results in decreased abundance of Testosterone, in Astrocytes, Cells, Cultured (PMID 37254606)
- Letrozole inhibits the reaction [[Cadmium affects testosterone biosynthetic process] which results in decreased abundance of Testosterone], in Serum (PMID 35236366)
- Lutein inhibits the reaction [[titanium dioxide affects testosterone biosynthetic process] which results in decreased abundance of Testosterone], in Serum (PMID 39580016)
- [Mestranol affects testosterone biosynthetic process] which results in decreased abundance of Testosterone, in Serum (PMID 36098747)
- [Methylcholanthrene affects testosterone biosynthetic process] which results in decreased abundance of Testosterone, in Serum (PMID 35487396)
- [Methylcholanthrene affects testosterone biosynthetic process] which results in decreased abundance of Testosterone, in Testis (PMID 35487396)
- Mirtazapine inhibits the reaction [[phenylhydrazine affects testosterone biosynthetic process] which results in decreased abundance of Testosterone], in Serum (PMID 38740240)
- Mirtazapine promotes the reaction [Quercetin inhibits the reaction [[phenylhydrazine affects testosterone biosynthetic process] which results in decreased abundance of Testosterone]], in Serum (PMID 38740240)
- mono-(2-ethylhexyl)phthalate inhibits the reaction [[CGA protein affects testosterone biosynthetic process] which results in increased abundance of Testosterone], in Leydig Cells, Cell Line, Tumor (PMID 20463053)
- Mots-C peptide, mouse inhibits the reaction [[Cyclophosphamide affects testosterone biosynthetic process] which results in decreased abundance of Testosterone], in Testis (PMID 39079574)
- [Nicotine results in decreased testosterone biosynthetic process] which results in decreased abundance of Testosterone, in Leydig Cells, Cell Line, Tumor (PMID 31846720)
- [Paroxetine affects testosterone biosynthetic process] which results in decreased abundance of Testosterone, in Serum (PMID 36740106)
- [perfluorooctane sulfonic acid affects testosterone biosynthetic process] which results in decreased abundance of Testosterone, in Serum (PMID 33359577)
- [perfluorooctane sulfonic acid affects testosterone biosynthetic process] which results in decreased abundance of Testosterone, in Testis (PMID 33359577)
- [phenylhydrazine affects testosterone biosynthetic process] which results in decreased abundance of Testosterone, in Serum (PMID 38740240)
- Polydeoxyribonucleotides inhibits the reaction [[[Cadmium Chloride results in increased abundance of Cadmium] which affects testosterone biosynthetic process] which results in decreased abundance of Testosterone], in Serum (PMID 28119612)
- [procymidone affects testosterone biosynthetic process] which results in increased abundance of Testosterone, in Testis (PMID 33413771)
- [Quercetin affects testosterone biosynthetic process] which results in decreased abundance of Testosterone, in Serum (PMID 32232643)
- Quercetin inhibits the reaction [[phenylhydrazine affects testosterone biosynthetic process] which results in decreased abundance of Testosterone], in Serum (PMID 38740240)
- Quercetin promotes the reaction [Mirtazapine inhibits the reaction [[phenylhydrazine affects testosterone biosynthetic process] which results in decreased abundance of Testosterone]], in Serum (PMID 38740240)
- Sildenafil Citrate inhibits the reaction [[Paroxetine affects testosterone biosynthetic process] which results in decreased abundance of Testosterone], in Serum (PMID 36740106)
- [Sodium Fluoride affects testosterone biosynthetic process] which results in decreased abundance of Testosterone, in Serum (PMID 38823497)
- [SR 48692 affects testosterone biosynthetic process] which results in decreased abundance of Testosterone, in Testis (PMID 37952698)
- SR 48692 affects the reaction [[Dietary Fats affects testosterone biosynthetic process] which results in decreased abundance of Testosterone], in Testis (PMID 37952698)
- Sulfasalazine inhibits the reaction [[Dextran Sulfate affects testosterone biosynthetic process] which results in decreased abundance of Testosterone], in Plasma (PMID 28421826)
- Taurine inhibits the reaction [[[lead acetate results in increased abundance of Lead] which affects testosterone biosynthetic process] which results in decreased abundance of Testosterone], in Serum (PMID 36484981)
- Taurine inhibits the reaction [[[lead acetate results in increased abundance of Lead] which affects testosterone biosynthetic process] which results in decreased abundance of Testosterone], in Testis (PMID 36484981)
- thymoquinone inhibits the reaction [[Bleomycin affects testosterone biosynthetic process] which results in decreased abundance of Testosterone], in Serum (PMID 34818114)
- [titanium dioxide affects testosterone biosynthetic process] which results in decreased abundance of Testosterone, in Serum (PMID 39580016)
- [tris(2,3-dibromopropyl)isocyanurate affects testosterone biosynthetic process] which results in decreased abundance of Testosterone, in Astrocytes, Cells, Cultured (PMID 37254606)
- Vecuronium Bromide inhibits the reaction [[Nicotine results in decreased testosterone biosynthetic process] which results in decreased abundance of Testosterone], in Leydig Cells, Cell Line, Tumor (PMID 31846720)
- [5-hydroxymethylfurfural affects testosterone secretion] which results in decreased secretion of Testosterone, in Leydig Cells, Cell Line, Transformed (PMID 39515622)
- [Acrylamide affects testosterone secretion] which results in decreased secretion of Testosterone, in Leydig Cells, Cell Line (PMID 36565847)
- AKT activator SC79 inhibits the reaction [[Diethylhexyl Phthalate affects testosterone secretion] which results in decreased secretion of Testosterone], in Leydig Cells, Cells, Cultured (PMID 35259346)
- Chlorogenic Acid inhibits the reaction [[sodium arsenite affects testosterone secretion] which results in decreased abundance of Testosterone], in Plasma (PMID 33242462)
- [[cyanoginosin LR co-treated with Microplastics] results in decreased testosterone secretion] which results in decreased abundance of Testosterone, in Testis, Serum (PMID 37848122)
- [cyanoginosin LR results in decreased testosterone secretion] which results in decreased abundance of Testosterone, in Testis, Serum (PMID 37848122)
- [Dibutyl Phthalate results in decreased testosterone secretion] which results in decreased secretion of Testosterone, in Testis, Cells, Cultured, Extracellular Fluid (PMID 38769170)
- [Diethylhexyl Phthalate affects testosterone secretion] which results in decreased secretion of Testosterone, in Leydig Cells, Cells, Cultured (PMID 35259346)
- [Diethylhexyl Phthalate results in decreased testosterone secretion] which results in decreased abundance of Testosterone, in Serum (PMID 38730545)
- [Glyphosate affects testosterone secretion] which results in decreased abundance of Testosterone, in Leydig Cells, Cell Line (PMID 33957581)
- [Glyphosate affects testosterone secretion] which results in decreased abundance of Testosterone, in Leydig Cells, Cells, Cultured (PMID 33957581)
- [icariin affects testosterone secretion] which results in increased secretion of Testosterone, in Leydig Cells, Cells, Cultured (PMID 35259346)
- icariin inhibits the reaction [[MK 2206 affects testosterone secretion] which results in decreased secretion of Testosterone], in Leydig Cells, Cells, Cultured (PMID 35259346)
- [Iodoacetic Acid results in decreased testosterone secretion] which results in decreased secretion of Testosterone, in Ovarian Follicle (PMID 31693920)
- [MK 2206 affects testosterone secretion] which results in decreased secretion of Testosterone, in Leydig Cells, Cells, Cultured (PMID 35259346)
- [monobutyl phthalate results in increased testosterone secretion] which results in increased secretion of Testosterone, in Leydig Cells (PMID 34280466)
- [[monoethyl phthalate co-treated with mono-(2-ethylhexyl)phthalate co-treated with mono-isobutyl phthalate co-treated with monoisononylphthalate co-treated with mono-benzyl phthalate] results in increased testosterone secretion] which results in increased secretion of Testosterone, in Ovarian Follicle (PMID 31884101)
- [naphthol AS-E phosphate affects testosterone secretion] which results in decreased secretion of Testosterone, in Leydig Cells, Cells, Cultured (PMID 35259346)
- Nicotinamide Mononucleotide inhibits the reaction [[[Uranyl Nitrate results in increased abundance of Uranium] which results in decreased testosterone secretion] which results in decreased secretion of Testosterone], in Serum (PMID 40372707)
- [perfluorooctanoic acid results in increased testosterone secretion] which results in increased secretion of Testosterone, in Serum (PMID 35104888)
- [sodium arsenite affects testosterone secretion] which results in decreased abundance of Testosterone, in Plasma (PMID 33242462)
- [[Uranyl Nitrate results in increased abundance of Uranium] which results in decreased testosterone secretion] which results in decreased secretion of Testosterone, in Serum (PMID 40372707)
- Testosterone results in increased xenobiotic metabolic process, in Kidney (PMID 8437129)
- [Testosterone results in increased xenobiotic metabolic process] which results in increased acetylation of 4-Aminobenzoic Acid, in Kidney (PMID 8437129)
